EPOR (Homo sapiens): relations recorded in Comparative Toxicogenomics Database
Gene-to-gene relations here were derived automatically, often by joining two papers through a shared chemical. They need not mean that one gene acts on the other.

EPOR controls expression of BAX [PMID 18711747]; JAK2 [PMID 18711747].
EPOR has its expression controlled by EPO [PMID 18711747, 20189893, 30837834]; NOG [PMID 27188386].
EPOR has its state changed by EPO [PMID 1375226, 22509308]; SLC22A11 [PMID 19643159, 26136230]; SLC22A6 [PMID 19643159, 26136230]; SLC22A8 [PMID 19643159, 26136230].
EPOR is affected by 17beta-estradiol [PMID 16705744, 22574217, 31614463]; 2,3,7,8-tetrachlorodibenzodioxine [PMID 26238291]; Aluminum [PMID 15777837]; Arsenic Trioxide [PMID 16360329]; Copper [PMID 30911355]; N-methyl-4-phenylpyridinium [PMID 24810058]; Resveratrol [PMID 23557933]; S-(1,2-dichlorovinyl)-L-cysteine [PMID 35811015]; Silver [PMID 26551752]; Vincristine [PMID 23649840]; all-trans-retinoic acid [PMID 21934132]; amphotericin B [PMID 28534445]; anthra[1,9-cd]pyrazol-6(2H)-one [PMID 20189893]; aristolochic acids [PMID 26136230]; bafilomycin A1 [PMID 26136230]; benzo[a]pyrene [PMID 27901495]; bisphenol A [PMID 27685785, 30816183, 32145629, 32528016]; chelator [PMID 30911355]; cisplatin [PMID 27392435]; copper(II) sulfate [PMID 19549813]; dicrotophos [PMID 28302478]; dorsomorphin [PMID 27188386]; doxorubicin [PMID 29803840]; entinostat [PMID 26272509, 27188386]; gefitinib [PMID 16685379].
EPOR is affected by genistein [PMID 16705744]; hydrogen peroxide [PMID 20044591]; kainic acid; lipopolysaccharide [PMID 35811015]; methylmercury chloride [PMID 23179753]; monosodium L-glutamate [PMID 30837834]; nickel atom [PMID 25583101]; nickel dichloride [PMID 26044615]; ozone [PMID 35430440]; raloxifene hydrochloride [PMID 14699072]; trichostatin A [PMID 24935251]; valproic acid [PMID 19101580, 23179753, 24935251, 25979313, 26272509, 27188386 and 2 more]; wortmannin [PMID 20189893].